Complex: Cacna1d-Kcnn4 complex
Organism: Mus musculus
Source: CORUM 5.0

Subunits:
Cacna1d
Kcnn4